MNXR181940: aldehyde dehydrogenase [NAD(P)+]

Reaction: NADH + (11Z, 13E)-icosa-11,13-dienoate = dehydroabietadienal + NAD(+) + H2O
Not balanced or not checked.
EC numbers: 1.2.1.5 (aldehyde dehydrogenase [NAD(P)(+)])

The same reaction in each source database:
- ModelSEED rxn36630 (aldehyde dehydrogenase [NAD(P)+]; ALDEHYDE-DEHYDROGENASE-NADORNOP+-RXN.c.metaexp.CPD-8724_CPD-9843_NAD_NADH; ALDH; aldehyde:NAD(P)+ oxidoreductase): H2O + NAD + 6 H+ + dehydroabietadienal = NADH + (11Z,13E)-eicosadienoate
